Transport, Inner Membrane in Escherichia coli O55:H7 str. CB9615 (part 1 of 2)
Subsystem of iG2583_1286, a genome-scale metabolic model of Escherichia coli O55:H7 str. CB9615. It holds 321 reactions and 235 genes.

1. 1,2 diacylglycerol transport via flipping (periplasm to cytoplasm, n-C12:0) (12DGR120tipp)
   1,2-Diacyl-sn-glycerol (didodecanoyl, n-C12:0) [periplasm] => 1,2-Diacyl-sn-glycerol (didodecanoyl, n-C12:0) [cytosol]

2. 1,2 diacylglycerol transport via flipping (periplasm to cytoplasm, n-C14:0) (12DGR140tipp)
   1,2-Diacyl-sn-glycerol (ditetradecanoyl, n-C14:0) [periplasm] => 1,2-Diacyl-sn-glycerol (ditetradecanoyl, n-C14:0) [cytosol]

3. 1,2 diacylglycerol transport via flipping (periplasm to cytoplasm, n-C14:1) (12DGR141tipp)
   1,2-Diacyl-sn-glycerol (ditetradec-7-enoyl, n-C14:1) [periplasm] => 1,2-Diacyl-sn-glycerol (ditetradec-7-enoyl, n-C14:1) [cytosol]

4. 1,2 diacylglycerol transport via flipping (periplasm to cytoplasm, n-C16:0) (12DGR160tipp)
   1,2-Diacyl-sn-glycerol (dihexadecanoyl, n-C16:0) [periplasm] => 1,2-Diacyl-sn-glycerol (dihexadecanoyl, n-C16:0) [cytosol]

5. 1,2 diacylglycerol transport via flipping (periplasm to cytoplasm, n-C16:1) (12DGR161tipp)
   1,2-Diacyl-sn-glycerol (dihexadec-9-enoyl, n-C16:1) [periplasm] => 1,2-Diacyl-sn-glycerol (dihexadec-9-enoyl, n-C16:1) [cytosol]

6. 1,2 diacylglycerol transport via flipping (periplasm to cytoplasm, n-C18:0) (12DGR180tipp)
   1,2-Diacyl-sn-glycerol (dioctadecanoyl, n-C18:0) [periplasm] => 1,2-Diacyl-sn-glycerol (dioctadecanoyl, n-C18:0) [cytosol]

7. 1,2 diacylglycerol transport via flipping (periplasm to cytoplasm, n-C18:1) (12DGR181tipp)
   1,2-Diacyl-sn-glycerol (dioctadec-11-enoyl, n-C18:1) [periplasm] => 1,2-Diacyl-sn-glycerol (dioctadec-11-enoyl, n-C18:1) [cytosol]

8. (R)-Propane-1,2-diol facilitated transport (periplasm) (12PPDRtpp)
   (R)-Propane-1,2-diol [periplasm] <=> (R)-Propane-1,2-diol [cytosol]

9. (S)-Propane-1,2-diol facilitated transport (periplasm) (12PPDStpp)
   (S)-Propane-1,2-diol [periplasm] <=> (S)-Propane-1,2-diol [cytosol]

10. 1,4-alpha-D-glucan transport via ABC system (periplasm) (14GLUCANabcpp)
   1,4-alpha-D-glucan [periplasm] + ATP [cytosol] + H2O [cytosol] => 1,4-alpha-D-glucan [cytosol] + ADP [cytosol] + H+ [cytosol] + Phosphate [cytosol]
   Genes: malE and malF and malG and malK

11. 2,3-diaminopropionate transport in via proton symport (23DAPPAt2pp)
   2,3-diaminopropionate [periplasm] + H+ [periplasm] => 2,3-diaminopropionate [cytosol] + H+ [cytosol]

12. 2-Acyl-sn-glycero-3-phosphatidate (n-C12:0) transporter via facilitated diffusion (periplasm) (2AGPA120tipp)
   2-dodecanoyl-sn-glycerol 3-phosphate [periplasm] => 2-dodecanoyl-sn-glycerol 3-phosphate [cytosol]
   Genes: lplT

13. 2-Acyl-sn-glycero-3-phosphatidate (n-C14:0) transporter via facilitated diffusion (periplasm) (2AGPA140tipp)
   2-tetradecanoyl-sn-glycerol 3-phosphate [periplasm] => 2-tetradecanoyl-sn-glycerol 3-phosphate [cytosol]
   Genes: lplT

14. 2-Acyl-sn-glycero-3-phosphatidate (n-C14:1) transporter via facilitated diffusion (periplasm) (2AGPA141tipp)
   2-tetradec-7-enoyl-sn-glycerol 3-phosphate [periplasm] => 2-tetradec-7-enoyl-sn-glycerol 3-phosphate [cytosol]
   Genes: lplT

15. 2-Acyl-sn-glycero-3-phosphatidate (n-C16:0) transporter via facilitated diffusion (periplasm) (2AGPA160tipp)
   2-hexadecanoyl-sn-glycerol 3-phosphate [periplasm] => 2-hexadecanoyl-sn-glycerol 3-phosphate [cytosol]
   Genes: lplT

16. 2-Acyl-sn-glycero-3-phosphoglycerol (n-C12:0) transporter via facilitated diffusion (periplasm) (2AGPG120tipp)
   2-Acyl-sn-glycero-3-phosphoglycerol (n-C12:0) [periplasm] => 2-Acyl-sn-glycero-3-phosphoglycerol (n-C12:0) [cytosol]
   Genes: lplT

17. 2-Acyl-sn-glycero-3-phosphatidate (n-C16:1) transporter via facilitated diffusion (periplasm) (2AGPA161tipp)
   2-hexadec-9-enoyl-sn-glycerol 3-phosphate [periplasm] => 2-hexadec-9-enoyl-sn-glycerol 3-phosphate [cytosol]
   Genes: lplT

18. 2-Acyl-sn-glycero-3-phosphatidate (n-C18:0) transporter via facilitated diffusion (periplasm) (2AGPA180tipp)
   2-octadecanoyl-sn-glycerol 3-phosphate [periplasm] => 2-octadecanoyl-sn-glycerol 3-phosphate [cytosol]
   Genes: lplT

19. 2-Acyl-sn-glycero-3-phosphatidate (n-C18:1) transporter via facilitated diffusion (periplasm) (2AGPA181tipp)
   2-octadec-11-enoyl-sn-glycerol 3-phosphate [periplasm] => 2-octadec-11-enoyl-sn-glycerol 3-phosphate [cytosol]
   Genes: lplT

20. 2-Acyl-sn-glycero-3-phosphoethanolamine (n-C12:0) transporter via facilitated diffusion (periplasm) (2AGPE120tipp)
   2-Acyl-sn-glycero-3-phosphoethanolamine (n-C12:0) [periplasm] => 2-Acyl-sn-glycero-3-phosphoethanolamine (n-C12:0) [cytosol]
   Genes: lplT

21. 2-Acyl-sn-glycero-3-phosphoglycerol (n-C14:0) transporter via facilitated diffusion (periplasm) (2AGPG140tipp)
   2-Acyl-sn-glycero-3-phosphoglycerol (n-C14:0) [periplasm] => 2-Acyl-sn-glycero-3-phosphoglycerol (n-C14:0) [cytosol]
   Genes: lplT

22. 2-Acyl-sn-glycero-3-phosphoethanolamine (n-C14:0) transporter via facilitated diffusion (periplasm) (2AGPE140tipp)
   2-Acyl-sn-glycero-3-phosphoethanolamine (n-C14:0) [periplasm] => 2-Acyl-sn-glycero-3-phosphoethanolamine (n-C14:0) [cytosol]
   Genes: lplT

23. 2-Acyl-sn-glycero-3-phosphoethanolamine (n-C14:1) transporter via facilitated diffusion (periplasm) (2AGPE141tipp)
   2-Acyl-sn-glycero-3-phosphoethanolamine (n-C14:1) [periplasm] => 2-Acyl-sn-glycero-3-phosphoethanolamine (n-C14:1) [cytosol]
   Genes: lplT

24. 2-Acyl-sn-glycero-3-phosphoglycerol (n-C14:1) transporter via facilitated diffusion (periplasm) (2AGPG141tipp)
   2-Acyl-sn-glycero-3-phosphoglycerol (n-C14:1) [periplasm] => 2-Acyl-sn-glycero-3-phosphoglycerol (n-C14:1) [cytosol]
   Genes: lplT

25. 2-Acyl-sn-glycero-3-phosphoglycerol (n-C16:0) transporter via facilitated diffusion (periplasm) (2AGPG160tipp)
   2-Acyl-sn-glycero-3-phosphoglycerol (n-C16:0) [periplasm] => 2-Acyl-sn-glycero-3-phosphoglycerol (n-C16:0) [cytosol]
   Genes: lplT

26. 2-Acyl-sn-glycero-3-phosphoglycerol (n-C16:1) transporter via facilitated diffusion (periplasm) (2AGPG161tipp)
   2-Acyl-sn-glycero-3-phosphoglycerol (n-C16:1) [periplasm] => 2-Acyl-sn-glycero-3-phosphoglycerol (n-C16:1) [cytosol]
   Genes: lplT

27. 2-Acyl-sn-glycero-3-phosphoethanolamine (n-C16:0) transporter via facilitated diffusion (periplasm) (2AGPE160tipp)
   2-Acyl-sn-glycero-3-phosphoethanolamine (n-C16:0) [periplasm] => 2-Acyl-sn-glycero-3-phosphoethanolamine (n-C16:0) [cytosol]
   Genes: lplT

28. 2-Acyl-sn-glycero-3-phosphoethanolamine (n-C16:1) transporter via facilitated diffusion (periplasm) (2AGPE161tipp)
   2-Acyl-sn-glycero-3-phosphoethanolamine (n-C16:1) [periplasm] => 2-Acyl-sn-glycero-3-phosphoethanolamine (n-C16:1) [cytosol]
   Genes: lplT

29. 2-Acyl-sn-glycero-3-phosphoglycerol (n-C18:0) transporter via facilitated diffusion (periplasm) (2AGPG180tipp)
   2-Acyl-sn-glycero-3-phosphoglycerol (n-C18:0) [periplasm] => 2-Acyl-sn-glycero-3-phosphoglycerol (n-C18:0) [cytosol]
   Genes: lplT

30. 2-Acyl-sn-glycero-3-phosphoglycerol (n-C18:1) transporter via facilitated diffusion (periplasm) (2AGPG181tipp)
   2-Acyl-sn-glycero-3-phosphoglycerol (n-C18:1) [periplasm] => 2-Acyl-sn-glycero-3-phosphoglycerol (n-C18:1) [cytosol]
   Genes: lplT

31. 2-Acyl-sn-glycero-3-phosphoethanolamine (n-C18:0) transporter via facilitated diffusion (periplasm) (2AGPE180tipp)
   2-Acyl-sn-glycero-3-phosphoethanolamine (n-C18:0) [periplasm] => 2-Acyl-sn-glycero-3-phosphoethanolamine (n-C18:0) [cytosol]
   Genes: lplT

32. 2-Acyl-sn-glycero-3-phosphoethanolamine (n-C18:1) transporter via facilitated diffusion (periplasm) (2AGPE181tipp)
   2-Acyl-sn-glycero-3-phosphoethanolamine (n-C18:1) [periplasm] => 2-Acyl-sn-glycero-3-phosphoethanolamine (n-C18:1) [cytosol]
   Genes: lplT

33. L-asparagine transport via ABC system (periplasm) (ASNabcpp)
   L-Asparagine [periplasm] + ATP [cytosol] + H2O [cytosol] => ADP [cytosol] + L-Asparagine [cytosol] + H+ [cytosol] + Phosphate [cytosol]

34. L-asparagine reversible transport via proton symport (periplasm) (ASNt2rpp)
   L-Asparagine [periplasm] + H+ [periplasm] <=> L-Asparagine [cytosol] + H+ [cytosol]
   Genes: ansP

35. 5-Methylthio-D-ribose transport via proton symport (periplasm) (5MTRtpp)
   5-Methylthio-D-ribose [cytosol] + H+ [cytosol] => 5-Methylthio-D-ribose [periplasm] + H+ [periplasm]

36. 3-hydroxypropionate transport via proton symport (periplasm) (3HPPtpp)
   3-Hydroxypropanoate [cytosol] + H+ [cytosol] => 3-Hydroxypropanoate [periplasm] + H+ [periplasm]

37. Acetaldehyde reversible transport (periplasm) (ACALDtpp)
   Acetaldehyde [periplasm] <=> Acetaldehyde [cytosol]
   Genes: none (spontaneous)

38. N-Acetyl-D-glucosamine transport via PEP:Pyr PTS  (periplasm) (ACGAptspp)
   N-Acetyl-D-glucosamine [periplasm] + Phosphoenolpyruvate [cytosol] => N-Acetyl-D-glucosamine 6-phosphate [cytosol] + Pyruvate [cytosol]
   Genes: (crr and ptsG and ptsH and ptsI) or (nagE and ptsH and ptsI)

39. Pyruvate reversible transport via proton symport (periplasm) (PYRt2rpp)
   H+ [periplasm] + Pyruvate [periplasm] <=> H+ [cytosol] + Pyruvate [cytosol]

40. O-Acetyl-L-serine export via facilitated transport (ACSERtpp)
   O-Acetyl-L-serine [cytosol] => O-Acetyl-L-serine [periplasm]
   Genes: eamB or eamA

41. Acetate reversible transport via proton symport (periplasm) (ACt2rpp)
   Acetate [periplasm] + H+ [periplasm] <=> Acetate [cytosol] + H+ [cytosol]

42. Na+/Acetate symport (periplasm) (ACt4pp)
   Acetate [periplasm] + Sodium [periplasm] => Acetate [cytosol] + Sodium [cytosol]
   Genes: actP

43. N-acetyl-D-mannosamine transport via PTS  (periplasm) (ACMANAptspp)
   N-Acetyl-D-mannosamine [periplasm] + Phosphoenolpyruvate [cytosol] => N-Acetyl-D-mannosamine 6-phosphate [cytosol] + Pyruvate [cytosol]
   Genes: manX and manY and manZ and ptsH and ptsI

44. N-acetylmuramate transport via PEP:Pyr PTS (periplasm) (ACMUMptspp)
   N-Acetylmuramate [periplasm] + Phosphoenolpyruvate [cytosol] => N-acetylmuramate 6-phosphate [cytosol] + Pyruvate [cytosol]
   Genes: crr and murP and ptsH and ptsI

45. N-acetylneuraminate proton symport (periplasm) (ACNAMt2pp)
   N-Acetylneuraminate [periplasm] + H+ [periplasm] => N-Acetylneuraminate [cytosol] + H+ [cytosol]
   Genes: nanT

46. Adenine transport via proton symport (reversible) (periplasm) (ADEt2rpp)
   Adenine [periplasm] + H+ [periplasm] <=> Adenine [cytosol] + H+ [cytosol]
   Genes: yicE or yieG

47. Adenosine transport in via proton symport (periplasm) (ADNt2pp)
   Adenosine [periplasm] + H+ [periplasm] => Adenosine [cytosol] + H+ [cytosol]
   Genes: nupG or nupC

48. Adenosylcobalamin transport via ABC system (periplasm) (ADOCBLabcpp)
   Adenosylcobalamin [periplasm] + ATP [cytosol] + H2O [cytosol] => Adenosylcobalamin [cytosol] + ADP [cytosol] + H+ [cytosol] + Phosphate [cytosol]
   Genes: btuC and btuD and btuF

49. 2-oxoglutarate reversible transport via symport (periplasm) (AKGt2rpp)
   2-Oxoglutarate [periplasm] + H+ [periplasm] <=> 2-Oxoglutarate [cytosol] + H+ [cytosol]
   Genes: kgtP

50. D-alanyl-D-alanine (DalaDala) transport via ABC system (periplasm) (ALAALAabcpp)
   D-Alanyl-D-alanine [periplasm] + ATP [cytosol] + H2O [cytosol] => ADP [cytosol] + D-Alanyl-D-alanine [cytosol] + H+ [cytosol] + Phosphate [cytosol]
   Genes: (ddpA and ddpB and ddpC and ddpD and ddpF) or (dppA and dppB and dppC and dppD and dppF)

51. L-alanine transport via ABC system (periplasm) (ALAabcpp)
   L-Alanine [periplasm] + ATP [cytosol] + H2O [cytosol] => ADP [cytosol] + L-Alanine [cytosol] + H+ [cytosol] + Phosphate [cytosol]
   Genes: livF and livG and livH and livJ and livM

52. L-alanine transport in via proton symport (periplasm) (ALAt2pp_copy2)
   L-Alanine [periplasm] + H+ [periplasm] <=> L-Alanine [cytosol] + H+ [cytosol]

53. L-alanine transport in via proton symport (periplasm) (ALAt2pp_copy1)
   L-Alanine [periplasm] + H+ [periplasm] => L-Alanine [cytosol] + H+ [cytosol]
   Genes: cycA

54. L-alanine transport in via sodium symport (periplasm) (ALAt4pp)
   L-Alanine [periplasm] + Sodium [periplasm] => L-Alanine [cytosol] + Sodium [cytosol]
   Genes: yaaJ

55. Allantoin transport in via proton symport (periplasm) (ALLTNt2rpp)
   Allantoin [periplasm] + H+ [periplasm] <=> Allantoin [cytosol] + H+ [cytosol]
   Genes: ybbW

56. Arsenite efflux via ATP hydrolysis (periplasm) (ASO3t8pp), EC 3.6.3.16
   Arsenite [cytosol] + ATP [cytosol] + H2O [cytosol] => ADP [cytosol] + Arsenite [periplasm] + H+ [cytosol] + Phosphate [cytosol]
   Genes: arsB

57. Aerobactin transport via ABC system (periplasm) (ARBTNabcpp)
   Aerobactin [periplasm] + ATP [cytosol] + H2O [cytosol] => ADP [cytosol] + Aerobactin [cytosol] + H+ [cytosol] + Phosphate [cytosol]
   Genes: fhuB and fhuC and fhuD

58. Cobinamide transport via ABC system (uptake, periplasm) (CBIuabcpp), EC 3.6.3.33
   ATP [cytosol] + Cobinamide [periplasm] + H2O [cytosol] => ADP [cytosol] + Cobinamide [cytosol] + H+ [cytosol] + Phosphate [cytosol]
   Genes: btuC and btuD and btuF

59. Cob(1)alamin transport via ABC system (periplasm) (CBL1abcpp), EC 3.6.3.33
   ATP [cytosol] + Cob(I)alamin [periplasm] + H2O [cytosol] => ADP [cytosol] + Cob(I)alamin [cytosol] + H+ [cytosol] + Phosphate [cytosol]
   Genes: btuC and btuD and btuF

60. Arbutin transport via PEP:Pyr PTS (periplasm) (ARBTptspp)
   Arbutin [periplasm] + Phosphoenolpyruvate [cytosol] => Arbutin 6-phosphate [cytosol] + Pyruvate [cytosol]
   Genes: ascF and ptsH and ptsI

61. L-ascorbate transport via PEP:Pyr PTS (periplasm) (ASCBptspp)
   L-Ascorbate [periplasm] + Phosphoenolpyruvate [cytosol] => L-ascorbate-6-phosphate [cytosol] + Pyruvate [cytosol]
   Genes: ptsH and ptsI and ulaC and ulaB and ulaA

62. L-Cysteinylglycine (Cys-Gly) transport via ABC system (periplasm) (CGLYabcpp)
   ATP [cytosol] + Cys Gly [periplasm] + H2O [cytosol] => ADP [cytosol] + Cys Gly [cytosol] + H+ [cytosol] + Phosphate [cytosol]
   Genes: dppA and dppB and dppC and dppD and dppF

63. Choline transport via ABC system (periplasm) (CHLabcpp)
   ATP [cytosol] + Choline [periplasm] + H2O [cytosol] => ADP [cytosol] + Choline [cytosol] + H+ [cytosol] + Phosphate [cytosol]
   Genes: yehW and yehX and yehY and osmF

64. Choline transport via proton symport (periplasm) (CHLt2pp)
   Choline [periplasm] + H+ [periplasm] => Choline [cytosol] + H+ [cytosol]
   Genes: betT or yeaV

65. Chitobiose transport via PEP:Pyr PTS (periplasm) (CHTBSptspp)
   N,N'-diacetylchitobiose [periplasm] + Phosphoenolpyruvate [cytosol] => Diacetylchitobiose-6-phosphate [cytosol] + Pyruvate [cytosol]
   Genes: ptsI

66. CO2 transporter via diffusion (periplasm) (CO2tpp)
   CO2 [periplasm] <=> CO2 [cytosol]
   Genes: none (spontaneous)

67. L-aspartate transport via ABC system (periplasm) (ASPabcpp), EC 3.6.3.21
   L-Aspartate [periplasm] + ATP [cytosol] + H2O [cytosol] => ADP [cytosol] + L-Aspartate [cytosol] + H+ [cytosol] + Phosphate [cytosol]
   Genes: gltI and gltJ and gltK and gltL

68. L-aspartate transport in via proton symport (periplasm) (ASPt2pp_copy2)
   L-Aspartate [periplasm] + H+ [periplasm] <=> L-Aspartate [cytosol] + H+ [cytosol]

69. Aspartate transport via proton symport (2 H) (periplasm) (ASPt2_2pp)
   L-Aspartate [periplasm] + 2 H+ [periplasm] => L-Aspartate [cytosol] + 2 H+ [cytosol]
   Genes: dctA

70. L-asparate transport via proton symport (3 H) (periplasm) (ASPt2_3pp)
   L-Aspartate [periplasm] + 3 H+ [periplasm] => L-Aspartate [cytosol] + 3 H+ [cytosol]
   Genes: dcuA or dcuB

71. L-aspartate transport in via proton symport (periplasm) (ASPt2pp_copy1)
   L-Aspartate [periplasm] + H+ [periplasm] => L-Aspartate [cytosol] + H+ [cytosol]
   Genes: gltP

72. Coprogen transport via ABC system (periplasm) (CPGNabcpp)
   ATP [cytosol] + Coprogen [periplasm] + H2O [cytosol] => ADP [cytosol] + Coprogen [cytosol] + H+ [cytosol] + Phosphate [cytosol]
   Genes: fhuB and fhuC and fhuD

73. Cyanate transport via proton symport (periplasm) (CYNTt2pp)
   Cyanate [periplasm] + H+ [periplasm] => Cyanate [cytosol] + H+ [cytosol]
   Genes: cynX

74. D-cysteine uptake via ABC system (periplasm) (CYSDabcpp)
   ATP [cytosol] + D-Cysteine [periplasm] + H2O [cytosol] => ADP [cytosol] + D-Cysteine [cytosol] + H+ [cytosol] + Phosphate [cytosol]

75. L-carnitine transport via ABC system (periplasm) (CRNabcpp)
   ATP [cytosol] + L-Carnitine [periplasm] + H2O [cytosol] => ADP [cytosol] + L-Carnitine [cytosol] + H+ [cytosol] + Phosphate [cytosol]
   Genes: proV and proW and proX

76. L-carnitine outward transport (H+ antiport) (CRNt2rpp)
   L-Carnitine [periplasm] + H+ [periplasm] <=> L-Carnitine [cytosol] + H+ [cytosol]
   Genes: proP

77. Carnitine/butyrobetaine antiporter (periplasm) (CRNt7pp)
   L-Carnitine [periplasm] + Gamma-butyrobetaine [cytosol] => L-Carnitine [cytosol] + Gamma-butyrobetaine [periplasm]
   Genes: caiT

78. Cytosine transport in via proton symport (periplasm) (CSNt2pp)
   Cytosine [periplasm] + H+ [periplasm] => Cytosine [cytosol] + H+ [cytosol]
   Genes: codB

79. Crotonobetaine transport via ABC system (periplasm) (CTBTabcpp)
   ATP [cytosol] + Crotonobetaine [periplasm] + H2O [cytosol] => ADP [cytosol] + Crotonobetaine [cytosol] + H+ [cytosol] + Phosphate [cytosol]
   Genes: proV and proW and proX

80. Cronobetaine outward transport (H+ antiport) (CTBTt2rpp)
   Crotonobetaine [periplasm] + H+ [periplasm] <=> Crotonobetaine [cytosol] + H+ [cytosol]
   Genes: proP

81. Cytidine transport in via proton symport (periplasm) (CYTDt2pp_copy1)
   Cytidine [periplasm] + H+ [periplasm] => Cytidine [cytosol] + H+ [cytosol]
   Genes: nupC or nupG

82. D-lactate transport via proton symport (periplasm) (D_LACt2pp)
   H+ [periplasm] + D-Lactate [periplasm] <=> H+ [cytosol] + D-Lactate [cytosol]
   Genes: glcA

83. M-diaminopimelic acid ABC transport (periplasm) (DAPabcpp)
   Meso-2,6-Diaminoheptanedioate [periplasm] + ATP [cytosol] + H2O [cytosol] => Meso-2,6-Diaminoheptanedioate [cytosol] + ADP [cytosol] + H+ [cytosol] + Phosphate [cytosol]

84. Deoxyadenosine transport in via proton symport (periplasm) (DADNt2pp)
   Deoxyadenosine [periplasm] + H+ [periplasm] => Deoxyadenosine [cytosol] + H+ [cytosol]
   Genes: nupG or nupC

85. Beta-alanine transport in via proton symport (periplasm) (BALAt2pp)
   Beta-Alanine [periplasm] + H+ [periplasm] => Beta-Alanine [cytosol] + H+ [cytosol]
   Genes: cycA

86. D-alanine transport in via proton symport (periplasm) (DALAt2pp)
   D-Alanine [periplasm] + H+ [periplasm] => D-Alanine [cytosol] + H+ [cytosol]
   Genes: cycA

87. Deoxycytidine transport in via proton symport (periplasm) (DCYTt2pp)
   Deoxycytidine [periplasm] + H+ [periplasm] => Deoxycytidine [cytosol] + H+ [cytosol]
   Genes: nupC or nupG

88. 2-dehydro-3-deoxy-D-gluconate transport via proton symport, reversible (periplasm) (DDGLCNt2rpp)
   2-Dehydro-3-deoxy-D-gluconate [periplasm] + H+ [periplasm] <=> 2-Dehydro-3-deoxy-D-gluconate [cytosol] + H+ [cytosol]
   Genes: kdgT

89. Deoxyinosine transport in via proton symport (periplasm) (DINSt2pp)
   Deoxyinosine [periplasm] + H+ [periplasm] => Deoxyinosine [cytosol] + H+ [cytosol]
   Genes: nupG

90. Deoxyguanosine transport in via proton symport (periplasm) (DGSNt2pp)
   Deoxyguanosine [periplasm] + H+ [periplasm] => Deoxyguanosine [cytosol] + H+ [cytosol]
   Genes: nupG

91. Dihydroxyacetone transport via facilitated diffusion (periplasm) (DHAtpp)
   Dihydroxyacetone [periplasm] <=> Dihydroxyacetone [cytosol]

92. Dimethyl sulfoxide transport via diffusion (periplasm) (DMSOtpp)
   Dimethyl sulfoxide [periplasm] <=> Dimethyl sulfoxide [cytosol]
   Genes: none (spontaneous)

93. Biotin transport via proton symport (periplasm) (BTNt2ipp)
   Biotin [periplasm] + H+ [periplasm] => Biotin [cytosol] + H+ [cytosol]

94. Butanesulfonate transport via ABC system (periplasm) (BUTSO3abcpp)
   ATP [cytosol] + Butanesulfonate [periplasm] + H2O [cytosol] => ADP [cytosol] + Butanesulfonate [cytosol] + H+ [cytosol] + Phosphate [cytosol]
   Genes: (ssuA and ssuB and ssuC) or (tauA and tauB and tauC)

95. D-serine transport in via proton symport (periplasm) (DSERt2pp)
   H+ [periplasm] + D-Serine [periplasm] => H+ [cytosol] + D-Serine [cytosol]
   Genes: cycA

96. Deoxyuridine transport in via proton symport (periplasm) (DURIt2pp)
   Deoxyuridine [periplasm] + H+ [periplasm] => Deoxyuridine [cytosol] + H+ [cytosol]
   Genes: nupG or nupC

97. Ethanolamine transport in via proton symport (ETHAt2pp)
   Ethanolamine [periplasm] + H+ [periplasm] => Ethanolamine [cytosol] + H+ [cytosol]

98. Ethanesulfonate transport via ABC system (periplasm) (ETHSO3abcpp)
   ATP [cytosol] + Ethanesulfonate [periplasm] + H2O [cytosol] => ADP [cytosol] + Ethanesulfonate [cytosol] + H+ [cytosol] + Phosphate [cytosol]
   Genes: ssuA and ssuB and ssuC

99. Ethanol reversible transport via diffusion (periplasm) (ETOHtrpp)
   Ethanol [periplasm] <=> Ethanol [cytosol]
   Genes: none (spontaneous)

100. Formaldehyde transport via diffusion (periplasm) (FALDtpp)
   Formaldehyde [periplasm] <=> Formaldehyde [cytosol]
   Genes: none (spontaneous)

101. Fructose-6-phosphate transport via phosphate antiport (periplasm) (F6Pt6_2pp)
   D-Fructose 6-phosphate [periplasm] + 2 Phosphate [cytosol] => D-Fructose 6-phosphate [cytosol] + 2 Phosphate [periplasm]
   Genes: uhpT

102. D-fructuronate transport via proton symport, reversible (periplasm) (FRUURt2rpp)
   D-Fructuronate [periplasm] + H+ [periplasm] <=> D-Fructuronate [cytosol] + H+ [cytosol]
   Genes: gntP

103. Fructose transport via PEP:Pyr PTS (f6p generating) (periplasm) (FRUpts2pp)
   D-Fructose [periplasm] + Phosphoenolpyruvate [cytosol] => D-Fructose 6-phosphate [cytosol] + Pyruvate [cytosol]
   Genes: manX and manY and manZ and ptsH and ptsI

104. D-fructose transport via PEP:Pyr PTS (periplasm) (FRUptspp)
   D-Fructose [periplasm] + Phosphoenolpyruvate [cytosol] => D-Fructose 1-phosphate [cytosol] + Pyruvate [cytosol]
   Genes: fruA and fruB and ptsH and ptsI

105. L-fucose transport via proton symport (periplasm) (FUCtpp)
   L-Fucose [periplasm] + H+ [periplasm] <=> L-Fucose [cytosol] + H+ [cytosol]
   Genes: fucP

106. Fumarate transport via proton symport (2 H) (periplasm) (FUMt2_2pp)
   Fumarate [periplasm] + 2 H+ [periplasm] => Fumarate [cytosol] + 2 H+ [cytosol]
   Genes: dctA

107. Fumarate transport via proton symport (3 H) (periplasm) (FUMt2_3pp)
   Fumarate [periplasm] + 3 H+ [periplasm] => Fumarate [cytosol] + 3 H+ [cytosol]
   Genes: dcuA or dcuB or dcuC

108. Glucose-6-phosphate transport via phosphate antiport (periplasm) (G6Pt6_2pp)
   D-Glucose 6-phosphate [periplasm] + 2 Phosphate [cytosol] => D-Glucose 6-phosphate [cytosol] + 2 Phosphate [periplasm]
   Genes: uhpT

109. L-galactonate transport via proton symport (periplasm) (GALCTNLt2pp)
   L-Galactonate [periplasm] + H+ [periplasm] => L-Galactonate [cytosol] + H+ [cytosol]
   Genes: yjjL

110. D-galactonate transport via proton symport (periplasm) (GALCTNt2pp)
   D-Galactonate [periplasm] + H+ [periplasm] => D-Galactonate [cytosol] + H+ [cytosol]
   Genes: dgoT

111. D-galactarte transport via proton symport, reversible (periplasm) (GALCTt2rpp)
   D-Galactarate [periplasm] + H+ [periplasm] <=> D-Galactarate [cytosol] + H+ [cytosol]
   Genes: gudP or garP

112. Sn-glycerol-3-phosphocholine transport via ABC system (periplasm) (G3PCabcpp)
   ATP [cytosol] + Sn-Glycero-3-phosphocholine [periplasm] + H2O [cytosol] => ADP [cytosol] + Sn-Glycero-3-phosphocholine [cytosol] + H+ [cytosol] + Phosphate [cytosol]
   Genes: ugpA and ugpB and ugpC and ugpE

113. Galactitol transport via PEP:Pyr PTS (periplasm) (GALTptspp)
   Galactitol [periplasm] + Phosphoenolpyruvate [cytosol] => Galactitol 1-phosphate [cytosol] + Pyruvate [cytosol]
   Genes: gatA and gatB and gatC and ptsH and ptsI

114. Sn-glycerol-3-phosphoethanolamine transport via ABC system (periplasm) (G3PEabcpp)
   ATP [cytosol] + Sn-Glycero-3-phosphoethanolamine [periplasm] + H2O [cytosol] => ADP [cytosol] + Sn-Glycero-3-phosphoethanolamine [cytosol] + H+ [cytosol] + Phosphate [cytosol]
   Genes: ugpA and ugpB and ugpC and ugpE

115. D-galacturonate transport via proton symport, reversible (periplasm) (GALURt2rpp)
   D-Galacturonate [periplasm] + H+ [periplasm] <=> D-Galacturonate [cytosol] + H+ [cytosol]
   Genes: exuT

116. D-galactose transport via ABC system (periplasm) (GALabcpp), EC 3.6.3.17
   ATP [cytosol] + D-Galactose [periplasm] + H2O [cytosol] => ADP [cytosol] + D-Galactose [cytosol] + H+ [cytosol] + Phosphate [cytosol]
   Genes: (mglA and mglB and mglC) or (yjfF and ytfQ and ytfR and ytfT)

117. Sn-glycerol-3-phosphoglycerol transport via ABC system (periplasm) (G3PGabcpp)
   ATP [cytosol] + Glycerophosphoglycerol [periplasm] + H2O [cytosol] => ADP [cytosol] + Glycerophosphoglycerol [cytosol] + H+ [cytosol] + Phosphate [cytosol]
   Genes: ugpA and ugpB and ugpC and ugpE

118. D-galactose transport in via proton symport (periplasm) (GALt2pp)
   D-Galactose [periplasm] + H+ [periplasm] => D-Galactose [cytosol] + H+ [cytosol]
   Genes: galP

119. Sn-glycerol-3-phosphoethanolamine transport via ABC system (periplasm) (G3PIabcpp)
   ATP [cytosol] + Sn-Glycero-3-phospho-1-inositol [periplasm] + H2O [cytosol] => ADP [cytosol] + Sn-Glycero-3-phospho-1-inositol [cytosol] + H+ [cytosol] + Phosphate [cytosol]
   Genes: ugpA and ugpB and ugpC and ugpE

120. D-Glucosamine 6-phosphate transport via phosphate antiport (periplasm) (GAM6Pt6_2pp)
   D-Glucosamine 6-phosphate [periplasm] + 2 Phosphate [cytosol] => D-Glucosamine 6-phosphate [cytosol] + 2 Phosphate [periplasm]
   Genes: uhpT

121. D-glucosamine transport via PEP:Pyr PTS (periplasm) (GAMptspp)
   D-Glucosamine [periplasm] + Phosphoenolpyruvate [cytosol] => D-Glucosamine 6-phosphate [cytosol] + Pyruvate [cytosol]
   Genes: manX and manY and manZ and ptsH and ptsI

122. Sn-glycerol-3-phosphoserine transport via ABC system (periplasm) (G3PSabcpp)
   ATP [cytosol] + Glycerophosphoserine [periplasm] + H2O [cytosol] => ADP [cytosol] + Glycerophosphoserine [cytosol] + H+ [cytosol] + Phosphate [cytosol]
   Genes: ugpA and ugpB and ugpC and ugpE

123. D-gluconate transport via proton symport, reversible (periplasm) (GLCNt2rpp)
   D-Gluconate [periplasm] + H+ [periplasm] <=> D-Gluconate [cytosol] + H+ [cytosol]
   Genes: gntP or gntU or gntT

124. D-glucarate transport via proton symport, reversible (periplasm) (GLCRt2rpp)
   D-Glucarate [periplasm] + H+ [periplasm] <=> D-Glucarate [cytosol] + H+ [cytosol]
   Genes: garP or gudP

125. D-glucuronate transport via proton symport, reversible (periplasm) (GLCURt2rpp)
   D-Glucuronate [periplasm] + H+ [periplasm] <=> D-Glucuronate [cytosol] + H+ [cytosol]
   Genes: kdgT or exuT

126. D-glucose transport via ABC system (periplasm) (GLCabcpp), EC 3.6.3.17
   ATP [cytosol] + D-Glucose [periplasm] + H2O [cytosol] => ADP [cytosol] + D-Glucose [cytosol] + H+ [cytosol] + Phosphate [cytosol]
   Genes: mglA and mglB and mglC

127. D-glucose transport via PEP:Pyr PTS (periplasm) (GLCptspp)
   D-Glucose [periplasm] + Phosphoenolpyruvate [cytosol] => D-Glucose 6-phosphate [cytosol] + Pyruvate [cytosol]
   Genes: (crr and malX and ptsH and ptsI) or (crr and ptsG and ptsH and ptsI) or (manX and manY and manZ and ptsH and ptsI)

128. D-glucose transport in via proton symport (periplasm) (GLCt2pp)
   D-Glucose [periplasm] + H+ [periplasm] => D-Glucose [cytosol] + H+ [cytosol]
   Genes: galP

129. Glycerol-3-phosphate : phosphate antiporter (periplasm) (GLYC3Pt6pp)
   Glycerol 3-phosphate [periplasm] + Phosphate [cytosol] => Glycerol 3-phosphate [cytosol] + Phosphate [periplasm]
   Genes: glpT

130. L-glutamine transport via ABC system (periplasm) (GLNabcpp), EC 3.6.3.21
   ATP [cytosol] + L-Glutamine [periplasm] + H2O [cytosol] => ADP [cytosol] + L-Glutamine [cytosol] + H+ [cytosol] + Phosphate [cytosol]
   Genes: glnH and glnP and glnQ

131. D-glycerate transport via proton symport, reversible (periplasm) (GLYCAt2rpp)
   (R)-Glycerate [periplasm] + H+ [periplasm] <=> (R)-Glycerate [cytosol] + H+ [cytosol]
   Genes: gudP or garP

132. Glycolate transport via proton symport, reversible (periplasm) (GLYCLTt2rpp)
   Glycolate [periplasm] + H+ [periplasm] <=> Glycolate [cytosol] + H+ [cytosol]
   Genes: glcA

133. Glycolate transport via sodium symport (periplasm) (GLYCLTt4pp)
   Glycolate [periplasm] + Sodium [periplasm] => Glycolate [cytosol] + Sodium [cytosol]
   Genes: actP

134. L-glutamate transport via ABC system (periplasm) (GLUabcpp), EC 3.6.3.21
   ATP [cytosol] + L-Glutamate [periplasm] + H2O [cytosol] => ADP [cytosol] + L-Glutamate [cytosol] + H+ [cytosol] + Phosphate [cytosol]
   Genes: gltI and gltJ and gltK and gltL

135. 4-aminobutyrate/glutamate antiport (periplasm) (GLUABUTt7pp)
   4-Aminobutanoate [cytosol] + L-Glutamate [periplasm] <=> 4-Aminobutanoate [periplasm] + L-Glutamate [cytosol]
   Genes: gadC

136. 4-aminobutyrate transport in via proton symport (periplasm) (ABUTt2pp)
   4-Aminobutanoate [periplasm] + H+ [periplasm] => 4-Aminobutanoate [cytosol] + H+ [cytosol]
   Genes: gabP

137. L-glutamate transport via proton symport, reversible (periplasm) (GLUt2rpp)
   L-Glutamate [periplasm] + H+ [periplasm] <=> L-Glutamate [cytosol] + H+ [cytosol]
   Genes: gltP

138. Glycerol transport via channel (periplasm) (GLYCtpp)
   Glycerol [cytosol] <=> Glycerol [periplasm]
   Genes: glpF (can also be spontaneous)

139. Na+/glutamate symport (periplasm) (GLUt4pp)
   L-Glutamate [periplasm] + Sodium [periplasm] => L-Glutamate [cytosol] + Sodium [cytosol]
   Genes: gltS

140. Enterochelin transport (secretion) (FEENTERtpp)
   Enterochelin [cytosol] + H+ [periplasm] => Enterochelin [periplasm] + H+ [cytosol]
   Genes: entS

141. Glycine transport in via proton symport (periplasm) (GLYt2pp_copy1)
   Glycine [periplasm] + H+ [periplasm] => Glycine [cytosol] + H+ [cytosol]
   Genes: cycA or yeaV

142. Glycine transport in via proton symport (periplasm) (GLYt2pp_copy2)
   Glycine [periplasm] + H+ [periplasm] <=> Glycine [cytosol] + H+ [cytosol]

143. Glycine transport in via sodium symport (periplasm) (GLYt4pp)
   Glycine [periplasm] + Sodium [periplasm] => Glycine [cytosol] + Sodium [cytosol]
   Genes: yaaJ

144. Glyceraldehyde facilitated diffusion (periplasm) (GLYALDtpp)
   D-Glyceraldehyde [periplasm] <=> D-Glyceraldehyde [cytosol]
   Genes: glpF

145. Glycine betaine transport via ABC system (periplasm) (GLYBabcpp)
   ATP [cytosol] + Glycine betaine [periplasm] + H2O [cytosol] => ADP [cytosol] + Glycine betaine [cytosol] + H+ [cytosol] + Phosphate [cytosol]
   Genes: yehW and yehX and yehY and osmF

146. Glycine betaine transport via proton symport (periplasm) (GLYBt2pp_copy1)
   Glycine betaine [periplasm] + H+ [periplasm] => Glycine betaine [cytosol] + H+ [cytosol]
   Genes: yeaV or proP

147. Sn-Glycerol 2-phosphate transport via ABC system (periplasm) (GLYC2Pabcpp)
   ATP [cytosol] + Glycerol 2-phosphate [periplasm] + H2O [cytosol] => ADP [cytosol] + Glycerol 2-phosphate [cytosol] + H+ [cytosol] + Phosphate [cytosol]
   Genes: ugpA and ugpB and ugpC and ugpE

148. Sn-Glycerol 3-phosphate transport via ABC system (periplasm) (GLYC3Pabcpp), EC 3.6.3.20
   ATP [cytosol] + Glycerol 3-phosphate [periplasm] + H2O [cytosol] => ADP [cytosol] + Glycerol 3-phosphate [cytosol] + H+ [cytosol] + Phosphate [cytosol]
   Genes: ugpA and ugpB and ugpC and ugpE

149. Guanosine transport in via proton symport (periplasm) (GSNt2pp)
   Guanosine [periplasm] + H+ [periplasm] => Guanosine [cytosol] + H+ [cytosol]
   Genes: nupG

150. Guanine transport in via proton symport (periplasm) (GUAt2pp)
   Guanine [periplasm] + H+ [periplasm] => Guanine [cytosol] + H+ [cytosol]
   Genes: yicE

151. Guanine transport via diffusion (periplasm) (GUAtpp)
   Guanine [periplasm] <=> Guanine [cytosol]

152. H2O transport via diffusion (periplasm) (H2Otpp)
   H2O [periplasm] <=> H2O [cytosol]
   Genes: aqpZ (can also be spontaneous)

153. L-histidine transport via ABC system (periplasm) (HISabcpp), EC 3.6.3.21
   ATP [cytosol] + H2O [cytosol] + L-Histidine [periplasm] => ADP [cytosol] + H+ [cytosol] + L-Histidine [cytosol] + Phosphate [cytosol]
   Genes: hisJ and hisM and hisP and hisQ

154. L-histidine reversible transport via proton symport (periplasm) (HISt2rpp)
   H+ [periplasm] + L-Histidine [periplasm] <=> H+ [cytosol] + L-Histidine [cytosol]
   Genes: aroP

155. H2s transport (periplasm) (H2St1pp)
   Hydrogen sulfide [cytosol] => Hydrogen sulfide [periplasm]
   Genes: none (spontaneous)

156. Hydrogen transport diffusion (periplasm) (H2tpp)
   Hydrogen [periplasm] <=> Hydrogen [cytosol]
   Genes: none (spontaneous)

157. L-homoserineserine efflux via proton symport (HOMt2pp)
   H+ [periplasm] + L-Homoserine [cytosol] => H+ [cytosol] + L-Homoserine [periplasm]
   Genes: rhtA or rhtB

158. 3-(3-hydroxyphenyl)propionate transport via proton symport, reversible (periplasm) (HPPPNt2rpp)
   3-(3-hydroxy-phenyl)propionate [periplasm] + H+ [periplasm] <=> 3-(3-hydroxy-phenyl)propionate [cytosol] + H+ [cytosol]
   Genes: mhpT

159. 3-hydroxycinnamic acid transport via proton symport, reversible (periplasm) (HCINNMt2rpp)
   3-hydroxycinnamic acid [periplasm] + H+ [periplasm] <=> 3-hydroxycinnamic acid [cytosol] + H+ [cytosol]
   Genes: mhpT

160. Hypoxanthine transport (periplasm) (HYXNtpp)
   Hypoxanthine [periplasm] <=> Hypoxanthine [cytosol]

161. L-isoleucine transport via ABC system (periplasm) (ILEabcpp)
   ATP [cytosol] + H2O [cytosol] + L-Isoleucine [periplasm] => ADP [cytosol] + H+ [cytosol] + L-Isoleucine [cytosol] + Phosphate [cytosol]
   Genes: livF and livG and livH and livJ and livM

162. L-isoleucine reversible transport via proton symport (periplasm) (ILEt2rpp)
   H+ [periplasm] + L-Isoleucine [periplasm] <=> H+ [cytosol] + L-Isoleucine [cytosol]
   Genes: brnQ

163. Indole transport via proton symport, reversible (periplasm) (INDOLEt2rpp)
   H+ [periplasm] + Indole [periplasm] <=> H+ [cytosol] + Indole [cytosol]
   Genes: mtr

164. Na+/myo-inositol symporter (periplasm) (INOSTt4pp)
   Myo-Inositol [periplasm] + Sodium [periplasm] => Myo-Inositol [cytosol] + Sodium [cytosol]
   Genes: yidK

165. Inosine transport in via proton symport (periplasm) (INSt2pp)
   H+ [periplasm] + Inosine [periplasm] => H+ [cytosol] + Inosine [cytosol]
   Genes: nupG

166. L-alanyl-L-glutamate transport in via proton symport (periplasm) (LALALGLUtpp)
   L-alanine-L-glutamate [periplasm] + H+ [periplasm] => L-alanine-L-glutamate [cytosol] + H+ [cytosol]
   Genes: tppB or yhiP or yjdL or ybgH